Peptidoglycan biosynthesis in Azoarcus olearius

Class: Cell wall biogenesis

Member: D-alanine--D-alanine ligase, gene ddl (azo0886), UniProt A1K3U8, EC 6.3.2.4
  2 D-alanine + ATP = D-alanyl-D-alanine + ADP + phosphate + H(+) [RHEA:11224]
  Cofactors: Mg(2+), Mn(2+)
  Location: Cytoplasm
  Function: Cell wall formation.
  Evidence for the pathway: by sequence model
Member: Phospho-N-acetylmuramoyl-pentapeptide-transferase, gene mraY (azo0881), UniProt A1K3U3, EC 2.7.8.13
  UDP-N-acetyl-alpha-D-muramoyl-L-alanyl-gamma-D-glutamyl-meso-2,6-diaminopimeloyl-D-alanyl-D-alanine + di-trans,octa-cis-undecaprenyl phosphate = di-trans,octa-cis-undecaprenyl diphospho-N-acetyl-alpha-D-muramoyl-L-alanyl-D-glutamyl-meso-2,6-diaminopimeloyl-D-alanyl-D-alanine + UMP [RHEA:28386]
  Cofactors: Mg(2+)
  Location: Cell inner membrane; Multi-pass membrane protein
  Function: Catalyzes the initial step of the lipid cycle reactions in the biosynthesis of the cell wall peptidoglycan: transfers peptidoglycan precursor phospho-MurNAc-pentapeptide from UDP-MurNAc-pentapeptide onto the lipid carrier undecaprenyl phosphate, yielding undecaprenyl-pyrophosphoryl-MurNAc-pentapeptide, known as lipid I.
  Evidence for the pathway: by sequence model
Member: Biosynthetic peptidoglycan transglycosylase, gene mtgA (azo0706), UniProt A1K3B8, EC 2.4.99.28
  [GlcNAc-(1->4)-Mur2Ac(oyl-L-Ala-gamma-D-Glu-L-Lys-D-Ala-D-Ala)](n)-di-trans,octa-cis-undecaprenyl diphosphate + beta-D-GlcNAc-(1->4)-Mur2Ac(oyl-L-Ala-gamma-D-Glu-L-Lys-D-Ala-D-Ala)-di-trans,octa-cis-undecaprenyl diphosphate = [GlcNAc-(1->4)-Mur2Ac(oyl-L-Ala-gamma-D-Glu-L-Lys-D-Ala-D-Ala)](n+1)-di-trans,octa-cis-undecaprenyl diphosphate + di-trans,octa-cis-undecaprenyl diphosphate + H(+) [RHEA:23708]
  Location: Cell inner membrane; Single-pass membrane protein
  Evidence for the pathway: by sequence model
Member: UDP-N-acetylenolpyruvoylglucosamine reductase, gene murB (azo3689), UniProt A1KBU9, EC 1.3.1.98
  UDP-N-acetyl-alpha-D-muramate + NADP(+) = UDP-N-acetyl-3-O-(1-carboxyvinyl)-alpha-D-glucosamine + NADPH + H(+) [RHEA:12248]
  Cofactors: FAD
  Location: Cytoplasm
  Function: Cell wall formation.
  Evidence for the pathway: by sequence model
Member: UDP-N-acetylmuramate--L-alanine ligase, gene murC (azo0885), UniProt A1K3U7, EC 6.3.2.8
  UDP-N-acetyl-alpha-D-muramate + L-alanine + ATP = UDP-N-acetyl-alpha-D-muramoyl-L-alanine + ADP + phosphate + H(+) [RHEA:23372]
  Location: Cytoplasm
  Evidence for the pathway: by sequence model
Member: UDP-N-acetylglucosamine--N-acetylmuramyl-(pentapeptide) pyrophosphoryl-undecaprenol N-acetylglucosamine transferase, gene murG (azo0884), UniProt A1K3U6, EC 2.4.1.227
  di-trans,octa-cis-undecaprenyl diphospho-N-acetyl-alpha-D-muramoyl-L-alanyl-D-glutamyl-meso-2,6-diaminopimeloyl-D-alanyl-D-alanine + UDP-N-acetyl-alpha-D-glucosamine = di-trans,octa-cis-undecaprenyl diphospho-[N-acetyl-alpha-D-glucosaminyl-(1->4)]-N-acetyl-alpha-D-muramoyl-L-alanyl-D-glutamyl-meso-2,6-diaminopimeloyl-D-alanyl-D-alanine + UDP + H(+) [RHEA:31227]
  Location: Cell inner membrane; Peripheral membrane protein; Cytoplasmic side
  Evidence for the pathway: by sequence model
